The induction pathway of immunogenic cell death (ICD)
Immunogenic cell death in cancer therapy: Present and emerging inducers. Jingyi Zhou, et al. J Cell Mol Med. 2019 Aug;23(8):4854-4865. PMC6653385, Figure 3

The induction pathway of immunogenic cell death (ICD). In the figure, there are three main pathways of ICD induction. Most ICD inducers are endoplasmic reticulum (ER) stress dependent, inducing the expression of damage‐associated molecular patterns (DAMPs) and triggering classic immunogenic cell death. Mitochondrial outer membrane permeabilization (MOMP) is another factor that stimulates NF‐κB activity and subsequently induces caspase‐independent cell death (CICD), which is also regarded as ICD

Text mining of the figure suggests these Homo sapiens genes: TRAP1, HMGB1, CALR, NFKB1, HSP90AB1, HSP90B1, TNFSF14
